L-phenylalanine biosynthesis III (cytosolic, plants)

Organisms with evidence: Escherichia coli str. K-12 substr. MG1655, Pseudomonas aeruginosa PAO1, Bacillus subtilis, Cucumis melo, Petunia x hybrida
Source: MetaCyc

Reactions in order:
1. H+ + prephenate <=> 3-phenyl-2-oxopropanoate + H2O + CO2 (EC 4.2.1.51; PREPHENATEDEHYDRAT-RXN)
   enzyme: prephenate dehydratase [Escherichia coli], encoded by pheA (b2599); inhibited by cis-aconitate (competitive), chorismate, α-oxo-1-carboxy-5,6-dihydrothiopyranpropanoate S-oxide (competitive), 5,5'-dithio-bis-2-nitrobenzoate, N-ethylmaleimide, tetranitromethane, trans-aconitate (competitive), L-phenylalanine (allosteric), α-oxo-1-carboxy-4-tetrahydrothiopyranpropanoate S-oxide (competitive); located in cytosol
   enzyme: prephenate dehydratase, gene not recorded (protein PheA); activated by L-methionine (allosteric), L-leucine (allosteric); inhibited by L-phenylalanine (competitive), L-tryptophan (competitive)
   enzyme: prephenate dehydratase [Pseudomonas aeruginosa], encoded by pheC (PA3475)
   enzyme: prephenate dehydratase [Bacillus subtilis], encoded by pheA
2. L-tyrosine + 3-phenyl-2-oxopropanoate <=> 3-(4-hydroxyphenyl)pyruvate + L-phenylalanine (EC 2.6.1.57; RXN-15200)
   enzyme: tyrosine:phenylpyruvate aminotransferase, gene not recorded (protein aromatic amino acid transaminase)
   enzyme: tyrosine:phenylpyruvate aminotransferase [Cucumis melo], encoded by ArAT1 (D7F4K3)
   enzyme: x aminotransferase [Bacillus subtilis], encoded by bacF (BSU37690)
   enzyme: phenylpyruvate aminotransferase [Petunia x hybrida], encoded by PPY-AT

Genes (5): pheA, pheC, ArAT1, bacF, PPY-AT

Identifier: PWY-7432
Pathway class: L-phenylalanine Biosynthesis
Expected taxonomic range: Viridiplantae
